One subsystem of iCN718, a genome-scale metabolic model of Acinetobacter baumannii AYE: 1 reaction and 8 genes.

1. NONAACP
   8 Malonyl-[acyl-carrier protein] + 16 NADPH + Propanoyl-ACP → 8 Acyl carrier protein + 8 CO2 + 16 NADP+ + Nonadecanoyl-ACP  (cytosol)
   Genes: ABAYE_RS07935 or ABAYE_RS08850 or ABAYE_RS11380 or (ABAYE_RS14915 and ABAYE_RS16180 and ABAYE_RS14690 and ABAYE_RS12850 and ABAYE_RS08270)

Genes: ABAYE_RS07935, ABAYE_RS08850, ABAYE_RS11380, ABAYE_RS14915, ABAYE_RS16180, ABAYE_RS14690, ABAYE_RS12850, ABAYE_RS08270

Subsystem: Fatty acid biosynthesis     (nonadecanoic acid; c19:0)